EC 1.5.5.3: hydroxyproline dehydrogenase (BRENDA)
Reaction: trans-4-hydroxy-L-proline + a quinone = (3R,5S)-3-hydroxy-1-pyrroline-5-carboxylate + a quinol
Class: Oxidoreductases > Acting on the CH-NH group of donors > With a quinone or similar compound as acceptor
Synonyms: HPOX, hydroxyproline oxidase, HYPDH, OH-POX, ProDH2, proline dehydrogenase 2
KEGG pathways: Arginine and proline metabolism
MetaCyc pathways: trans-4-hydroxy-L-proline degradation I

Wu, Z.; Hou, Y.; Dai, Z.; Hu, C.A.; Wu, G. Metabolism, nutrition, and redox signaling of hydroxyproline (2017), Antioxid. Redox Signal., 30, 674-682.
Organisms: Homo sapiens
Natural substrates and products: trans-4-hydroxy-L-proline + a quinone -> (3R,5S)-3-hydroxy-1-pyrroline-5-carboxylate + a quinol
Localisation: mitochondrion
Names used: hydroxyproline oxidase; OH-POX

Summitt, C.B.; Johnson, L.C.; Joensson, T.J.; Parsonage, D.; Holmes, R.P.; Lowther, W.T. Proline dehydrogenase 2 (PRODH2) is a hydroxyproline dehydrogenase (HYPDH) and molecular target for treating primary hyperoxaluria (2015), Biochem. J., 466, 273-281 .
Organisms: Homo sapiens
Protein: PRODH2 (Q9UF12)
Natural substrates and products: trans-4-hydroxy-L-proline + coenzyme Q10 -> (3R,5S)-3-hydroxy-1-pyrroline-5-carboxylate + ? (preferred substrate)
Substrates and products: L-proline + coenzyme Q1 -> ?; no activity with trans-4-hydroxy-D-proline, cis-4-hydroxy-L-proline, and cis-4-hydroxy-D-proline; the enzyme is a poor oxidase using O2 as electron acceptor; trans-4-hydroxy-L-proline + coenzyme Q1 -> (3R,5S)-3-hydroxy-1-pyrroline-5-carboxylate + ?; trans-4-hydroxy-L-proline + duroquinone -> (3R,5S)-3-hydroxy-1-pyrroline-5-carboxylate + duroquinol; trans-4-hydroxy-L-proline + menadione -> (3R,5S)-3-hydroxy-1-pyrroline-5-carboxylate + menadiol; trans-4-hydroxy-L-proline + menaquinone -> (3R,5S)-3-hydroxy-1-pyrroline-5-carboxylate + menaquinol
Cofactors: FAD
Inhibitors (-): (1R,3R)-3-hydroxy-cyclopentane-carboxylate; 5-hydroxy-1H-pyrazole-3-carboxylate; menadione; (1S,3R)-3-hydroxy-cyclopentane carboxylic acid, trans-4-hydroxy-D-proline, cis-4-hydroxy-L-proline, and cis-4-hydroxy-D-proline do not cause inhibition even up to 5 mM; Tetrahydrofuroic acid
Ki: 0.306 mM for menadione (at pH 7.5 and 25°C)
IC50: 1.5 mM for Tetrahydrofuroic acid (at pH 7.5 and 25°C); 2.1 mM for (1R,3R)-3-hydroxy-cyclopentane-carboxylate (at pH 7.5 and 25°C); 2.9 mM for 5-hydroxy-1H-pyrazole-3-carboxylate (at pH 7.5 and 25°C)
KM: 0.025 mM for menaquinone (at pH 7.5 and 25°C); 0.124 mM for coenzyme Q1 (at pH 7.5 and 25°C); 0.143 mM for duroquinone (at pH 7.5 and 25°C); 200 mM for trans-4-hydroxy-L-proline (at pH 7.5 and 25°C)
kcat: 0.19 s-1 for coenzyme Q1 (at pH 7.5 and 25°C); 0.19 s-1 for trans-4-hydroxy-L-proline (at pH 7.5 and 25°C); 0.27 s-1 for duroquinone (at pH 7.5 and 25°C); 0.28 s-1 for menaquinone (at pH 7.5 and 25°C)
kcat/KM: 0.93 mM-1 s-1 for trans-4-hydroxy-L-proline (at pH 7.5 and 25°C); 1.5 mM-1 s-1 for coenzyme Q1 (at pH 7.5 and 25°C); 1.9 mM-1 s-1 for duroquinone (at pH 7.5 and 25°C); 11 mM-1 s-1 for menaquinone (at pH 7.5 and 25°C); 75 mM-1 s-1 for L-proline (at pH 7.5 and 25°C)
Cloning: expressed in Escherichia coli C41(DE3) cells
Purification: Q-Sepharose column chromatography and HisPur cobalt resin column chromatography
Application: medicine (the enzyme is a therapeutic target for the treatment of primary hyperoxaluria)
Names used: hydroxyproline oxidase; HYPDH; ProDH2; proline dehydrogenase 2

Li, X.; Knight, J.; Fargue, S.; Buchalski, B.; Guan, Z.; Inscho, E.W.; Liebow, A.; Fitzgerald, K.; Querbes, W.; Todd Lowther, W.; Holmes, R.P. Metabolism of (13)C5-hydroxyproline in mouse models of primary hyperoxaluria and its inhibition by RNAi therapeutics targeting liver glycolate oxidase and hydroxyproline dehydrogenase (2016), Biochim. Biophys. Acta, 1862, 233-239 .
Organisms: Mus musculus
Natural substrates and products: trans-4-hydroxy-L-proline + a quinone -> (3R,5S)-3-hydroxy-1-pyrroline-5-carboxylate + a quinol
Function: malfunction (enzyme knockdown alters glycolate and oxalate levels)
Localisation: mitochondrion
Source tissue: liver
Names used: HPOX; HYPDH; ProDH2

Carnie, J.A.; Rowsell, E.V.; Dabbaghian, M.K.; Hobbs, D.R.; Rowsell, K.V. Comparative and developmental studies on 4-hydroxy-2-oxoglutarate aldolase and hydroxyproline oxidase (1982), Comp. Biochem. Physiol. B, 71, 681-687 .
Organisms: Rattus norvegicus
Natural substrates and products: trans-4-hydroxy-L-proline + a quinone -> (3R,5S)-3-hydroxy-1-pyrroline-5-carboxylate + a quinol
Expression: hydroxyproline oxidase expression is not increased in rats on a high-fat, carbohydrate-free diet; up-regulated (in rats, hydroxyproline oxidase activity is maximal in the suckling period)
Source tissue: kidney; liver
Names used: hydroxyproline oxidase

Cooper, S.K.; Pandhare, J.; Donald, S.P.; Phang, J.M. A novel function for hydroxyproline oxidase in apoptosis through generation of reactive oxygen species (2008), J. Biol. Chem., 283, 10485-10492 .
Organisms: Homo sapiens
Protein: PRODH2 (Q9UF12)
Substrates and products: trans-4-hydroxy-L-proline + cytochrome c -> (3R,5S)-3-hydroxy-1-pyrroline-5-carboxylate + reduced cytochrome c
Function: physiological function (the enzyme plays a role in growth regulation, reactive oxygen species generation, and activation of the apoptotic cascade)
Expression: up-regulated (adriamycin induces p53-mediated gene expression and markedly increases the catalytic activity of the enzyme)
Localisation: mitochondrion
Source tissue: HCT-15 cell; HT-29 cell; LoVo cell; RKO cell
Names used: hydroxyproline oxidase; OH-POX; ProDH2; proline dehydrogenase 2

Lowry, M.; Hall, D.E.; Brosnan, J.T. Hydroxyproline metabolism by the rat kidney distribution of renal enzymes of hydroxyproline catabolism and renal conversion of hydroxyproline to glycine and serine (1985), Metab. Clin. Exp., 34, 955-961 .
Organisms: Rattus norvegicus
Natural substrates and products: trans-4-hydroxy-L-proline + O2 -> (3R,5S)-3-hydroxy-1-pyrroline-5-carboxylate + ?
Source tissue: kidney; renal cortex; renal medulla
Names used: hydroxyproline oxidase

Buchalski, B.; Wood, K.D.; Challa, A.; Fargue, S.; Holmes, R.P.; Lowther, W.T.; Knight, J. The effects of the inactivation of hydroxyproline dehydrogenase on urinary oxalate and glycolate excretion in mouse models of primary hyperoxaluria (2020), Biochim. Biophys. Acta, 1866, 165633 .
Organisms: Mus musculus
Protein: Prodh2 (Q8VCZ9)
Function: physiological function (creation of a ProDH2 knock out mouse model. The lack of hydroxyproline dehydrogenase in primary hyperoxalurias mouse models results in lower levels of urinary oxalate excretion. In the double knockout mouse, lacking both glyoxylate reductase/hydroxypyruvate reductase Grhpr and ProDH2, calcium-oxalate crystal deposition in the kidney is prevented, when placed on a 1% hydroxyproline diet)
Application: medicine (creation of a ProDH2 knock out mouse model. The lack of hydroxyproline dehydrogenase in primary hyperoxalurias mouse models results in lower levels of urinary oxalate excretion. In the double knockout mouse, lacking both glyoxylate reductase/hydroxypyruvate reductase Grhpr and ProDH2, calcium-oxalate crystal deposition in the kidney is prevented, when placed on a 1% hydroxyproline diet)
Names used: ProDH2